A mathematical model (Homo sapiens)

Compartments: cytoplasm (size 1); nucleus (size 1)

Species
- TNF [cytoplasm]: symbol mw4d2e70a7_f499_461d_ae18_bc53b365b091; initial 1.5; UniProt P01375 TNF
- TNFR1 [cytoplasm]: symbol mw8cc67de0_64e6_428f_ab09_4c2825cc172c; initial 1.3; UniProt P19438 TNFRSF1A
- TRADD_TRAF2_RIP [cytoplasm]: symbol mw6ee00a71_ab68_454b_b1cd_60c1ebd19cfa; initial 1.3; GO:0002947; UniProt Q13546 RIPK1; UniProt Q15628 TRADD; UniProt Q12933 TRAF2
- IkB [cytoplasm]: symbol mw2dc73059_a841_48d5_b4bd_3ac24d94c42e; initial 0.8; GO:0008385
- NIK [cytoplasm]: symbol mw136c8391_14f4_4a28_83a3_35cc74a2e040; initial 1.5; GO:0004704
- IkK_NFkB [cytoplasm]: symbol mw7204ab72_2ee5_4b92_b420_2583dacc4343; initial 1.4; GO:0007252
- NFkB [cytoplasm]: symbol mw6939cefe_e7ff_4a3f_b45b_a9234d1b5573; initial 1.2; UniProt P19838 NFKB1
- MEKK1 [cytoplasm]: symbol mwf8cfed1b_6fcf_4cba_bc30_b44490814a7a; initial 1.4; UniProt Q13233 MAP3K1
- MKK4/7 [cytoplasm]: symbol mw702be69a_eb4f_425e_87c7_ef7d85254536; initial 1.2; UniProt O43318 MAP3K7
- JNK [cytoplasm]: symbol mwbee11634_55df_4a3f_998a_634dfaf46fd7; initial 1.2; UniProt P45983 MAPK8
- ASK [cytoplasm]: symbol mw805b55df_cc91_4227_bb52_930e961b682c; initial 1.5; UniProt Q99683 MAP3K5
- p38 [cytoplasm]: symbol mwb71eb539_dca6_47ab_8df5_430d84af0bfb; initial 0.9; GO:0048273
- LPG [cytoplasm]: symbol mwa5d6f7e4_dc4d_4931_91ce_1e78e7b2f195; initial 1.5; CHEBI:59681
- CD14-TLR [cytoplasm]: symbol mw4079e13c_446e_4aa2_9ec4_233583833d02; initial 1.5; Reactome REACT_6966.5; UniProt P08571 CD14; UniProt O60603 TLR2
- MyD88 [cytoplasm]: symbol mwe5fade7d_1715_4bb1_843f_923da8ecddf1; initial 0.85; UniProt Q99836 MYD88
- IRAK1/4 [cytoplasm]: symbol mw262497ec_3d54_4367_bfe3_76a9c57497cb; initial 1; UniProt P51617 IRAK1
- TRAF6 [cytoplasm]: symbol mw8bffd47e_34de_4738_81bf_7a39a40b3ae8; initial 1.1; UniProt Q9Y4K3 TRAF6
- TAB2_TAK1_TAB1 [cytoplasm]: symbol mw308b75ec_28b7_4d97_92e2_51a8ce04116a; initial 1.3; UniProt O43318 MAP3K7; UniProt Q8N5C8 TAB3
- MKK1/2 [cytoplasm]: symbol mw75377e12_e23d_44b3_9823_5fac9b23edc8; initial 1.1; UniProt P36507 MAP2K2; EC 2.7.12.2
- ERK1/2 [cytoplasm]: symbol mw67d0cf04_d6a7_4725_a869_098a96a3350d; initial 0.8; UniProt P27361 MAPK3; EC 2.7.11.24
- MKK3/6 [cytoplasm]: symbol mw46ee629a_dd6b_4163_9da1_2614bb1d74bc; initial 1.5; UniProt P46734 MAP2K3; EC 2.7.12.2
- EGF [cytoplasm]: symbol mw0be0d193_fd6b_4824_8928_dbade8b5c99c; initial 1.6; UniProt P01133 EGF
- EGFR [cytoplasm]: symbol mw280197c8_98de_43f0_bf01_0f332a1ab689; initial 1.3; UniProt P00533 EGFR
- PLC gamma [cytoplasm]: symbol mw9a5baf6d_0285_4ad3_9499_059c553d9cf6; initial 1.6; UniProt P19174 PLCG1; GO:0019221
- PIP2 [cytoplasm]: symbol mw05469f51_73f7_4ba1_9f1a_bce5fea143c2; initial 1.45; CHEBI:18348
- DAG [cytoplasm]: symbol mwf20834c8_a115_460b_859c_4e3ca1ffd953; initial 0.9; CHEBI:18035
- PKC [cytoplasm]: symbol mwb4633da9_f9d6_4ad8_a7e5_da075c830e17; initial 1.5; UniProt P17252 PRKCA; EC 2.7.11.1
- PI3K [cytoplasm]: symbol mw9bb804c9_3e4e_4684_9f6b_4e6f6706a58e; initial 1.6; UniProt O00443 PIK3C2A
- Akt [cytoplasm]: symbol mw64453fc5_a275_4bba_84f0_2af249b31514; initial 1.2; UniProt Q06187 BTK
- Shc/Grb2/Sos1 [cytoplasm]: symbol mw323a57b4_8e59_4116_9ad1_fe547b89c858; initial 0.3; UniProt P62993 GRB2; UniProt Q07890 SOS2; InterPro IPR000980
- Ras [cytoplasm]: symbol mw173d8585_5817_4b4c_932a_cf7d673680ac; initial 1.2; InterPro IPR020849
- Raf [cytoplasm]: symbol mw32c21c39_237b_4d4c_bb5d_117cb30ce68a; initial 1.2; UniProt P04049 RAF1
- JAK [cytoplasm]: symbol mw3832f277_aef2_4f1d_87af_abc2a3c1a7d5; initial 1.6; UniProt P23458 JAK1
- STAT1/3 [cytoplasm]: symbol mw13651143_feb5_49a5_adab_9105c2647446; initial 1.1; UniProt P42224 STAT1
- NFkB [nucleus]: symbol mw8a358487_b18b_42df_a646_cd75eb5bfcc2; initial 0.2; UniProt P19838 NFKB1
- JNK [nucleus]: symbol mwd9e7a9b9_6f1b_4bbc_afa5_6cb192b62ce8; initial 0.6; UniProt P45983 MAPK8
- cjun [nucleus]: symbol mwfed5a135_c91b_4d20_91b2_3a61723544dd; initial 0.91; UniProt P05412 JUN
- p38 [nucleus]: symbol mw97345a67_a8e8_42aa_8e62_69e9d2b6cf45; initial 0.8; GO:0048273
- cfos [nucleus]: symbol mw5c67812a_17f5_43cf_8acb_9bde272c1911; initial 0.5; UniProt P01100 FOS
- ERK1/2 [nucleus]: symbol mw1f12e5bc_ebbc_4347_b6b7_5cd1740ac69a; initial 0; UniProt P27361 MAPK3; EC 2.7.11.24
- Akt [nucleus]: symbol mwda4716f1_ae00_4149_aec3_12531380425a; initial 0; UniProt Q06187 BTK
- STAT1/3 [nucleus]: symbol mw17ae9adc_54ab_407b_a34d_8413a3a10cc6; initial 0; UniProt P42224 STAT1
- TNF [nucleus]: symbol mwc844b7c0_98f5_4d0d_8f0c_00dfe8b54e6d; initial 0; UniProt P01375 TNF

Reactions
1. 1: TNF [cytoplasm] => TNFR1 [cytoplasm]
   modifier: TNF [cytoplasm]
   rate = mw826aae9f_9728_4bbb_a11b_60578912218b * mw4d2e70a7_f499_461d_ae18_bc53b365b091
   with mw826aae9f_9728_4bbb_a11b_60578912218b (k1) = 1.2 1/second
2. 2: TNFR1 [cytoplasm] => TRADD_TRAF2_RIP [cytoplasm]
   modifier: TNFR1 [cytoplasm]
   rate = mw6834a7ac_63c4_4741_b0fc_069c665f1de2 * mw8cc67de0_64e6_428f_ab09_4c2825cc172c
   with mw6834a7ac_63c4_4741_b0fc_069c665f1de2 (k2) = 1.18 1/second
3. 3: TRADD_TRAF2_RIP [cytoplasm] => NIK [cytoplasm]
   modifier: TRADD_TRAF2_RIP [cytoplasm]
   rate = mw0733f43b_b430_40c4_8b93_1555a4bdbaa1 * mw6ee00a71_ab68_454b_b1cd_60c1ebd19cfa / (mw56211dd8_6a88_465e_bed2_f603bf8c5b52 + mw6ee00a71_ab68_454b_b1cd_60c1ebd19cfa)
   with mw56211dd8_6a88_465e_bed2_f603bf8c5b52 (k3) = 0.6 nanomole, mw0733f43b_b430_40c4_8b93_1555a4bdbaa1 (v3) = 0.6 nanomole/second
4. 4: TRADD_TRAF2_RIP [cytoplasm] => MEKK1 [cytoplasm]
   modifier: TRADD_TRAF2_RIP [cytoplasm]
   rate = mwf89fc9a4_ad1e_4e59_8a06_4b8dc2cc84a7 * mw6ee00a71_ab68_454b_b1cd_60c1ebd19cfa / (mwaad66a38_26d2_41fc_9261_79c57500a6d4 + mw6ee00a71_ab68_454b_b1cd_60c1ebd19cfa)
   with mwf89fc9a4_ad1e_4e59_8a06_4b8dc2cc84a7 (v4) = 0.28 nanomole/second, mwaad66a38_26d2_41fc_9261_79c57500a6d4 (k4) = 1.5 nanomole
5. 5: NIK [cytoplasm] => IkB [cytoplasm]
   modifier: NIK [cytoplasm]
   rate = mw5fdc2487_13a9_449a_b90c_95446ddf7f37 * mw136c8391_14f4_4a28_83a3_35cc74a2e040 / (mwbf5d43e3_e386_4b05_997d_4e70cbff9498 + mw136c8391_14f4_4a28_83a3_35cc74a2e040)
   with mwbf5d43e3_e386_4b05_997d_4e70cbff9498 (k5) = 0.15 nanomole, mw5fdc2487_13a9_449a_b90c_95446ddf7f37 (v5) = 1.3 nanomole/second
6. 6: IkK_NFkB [cytoplasm] => NFkB [cytoplasm]
   modifier: IkK_NFkB [cytoplasm]
   rate = mwd4bfd4cc_6fd4_4b3b_980d_547ce2740b7e * mw7204ab72_2ee5_4b92_b420_2583dacc4343 / (mw9ac53fed_0388_4261_b457_030cd631fa0e + mw7204ab72_2ee5_4b92_b420_2583dacc4343)
   with mw9ac53fed_0388_4261_b457_030cd631fa0e (k6) = 0.1 nanomole, mwd4bfd4cc_6fd4_4b3b_980d_547ce2740b7e (v6) = 2.2 nanomole/second
7. 7: NFkB [cytoplasm] => NFkB [nucleus]
   modifier: NFkB [cytoplasm]
   rate = mwa68f7af3_30af_4fa0_9290_9e005c875763 * mw6939cefe_e7ff_4a3f_b45b_a9234d1b5573
   with mwa68f7af3_30af_4fa0_9290_9e005c875763 (k7) = 1.4 1/second
8. 8: IkB [cytoplasm] => IkK_NFkB [cytoplasm]
   modifier: IkB [cytoplasm]
   rate = mw2b6193d2_d588_46b7_8463_ce7bc30e1575 * mw2dc73059_a841_48d5_b4bd_3ac24d94c42e / (mwa7160f91_3c68_402a_b3bd_acd8490c5d2d + mw2dc73059_a841_48d5_b4bd_3ac24d94c42e)
   with mwa7160f91_3c68_402a_b3bd_acd8490c5d2d (k8) = 0.56 nanomole, mw2b6193d2_d588_46b7_8463_ce7bc30e1575 (v8) = 1.3 nanomole/second
9. 9: MEKK1 [cytoplasm] => MKK4/7 [cytoplasm]
   modifier: MEKK1 [cytoplasm]
   rate = mw31c3bf7d_10cd_412a_9a76_0fb66845c18d * mwf8cfed1b_6fcf_4cba_bc30_b44490814a7a / (mw37ac6d2c_1be9_4998_a9c5_8761d3e0ba0f + mwf8cfed1b_6fcf_4cba_bc30_b44490814a7a)
   with mw31c3bf7d_10cd_412a_9a76_0fb66845c18d (v9) = 0.6 nanomole/second, mw37ac6d2c_1be9_4998_a9c5_8761d3e0ba0f (k9) = 0.2 nanomole
10. 10: MKK4/7 [cytoplasm] => JNK [cytoplasm]
   modifier: MKK4/7 [cytoplasm]
   rate = mw8adff9cb_4657_413f_a2bd_100d4aa53076 * mw702be69a_eb4f_425e_87c7_ef7d85254536 / (mwc9cf88fa_c525_4372_80e1_c72b1cc758f1 + mw702be69a_eb4f_425e_87c7_ef7d85254536)
   with mw8adff9cb_4657_413f_a2bd_100d4aa53076 (v10) = 0.98 nanomole/second, mwc9cf88fa_c525_4372_80e1_c72b1cc758f1 (k10) = 0.15 nanomole
11. 11: JNK [cytoplasm] => JNK [nucleus]
   modifier: JNK [cytoplasm]
   rate = mwafa60fbe_9272_468d_94e7_b82b985f938c * mwbee11634_55df_4a3f_998a_634dfaf46fd7
   with mwafa60fbe_9272_468d_94e7_b82b985f938c (k11) = 0.61 1/second
12. 12: JNK [nucleus] => cjun [nucleus]
   modifier: JNK [nucleus]
   rate = mw1a1570ff_e786_473f_860b_2e7694acfcc2 * mwd9e7a9b9_6f1b_4bbc_afa5_6cb192b62ce8 / (mwf88d190e_a505_4f7e_ac8d_e43997c74b9c + mwd9e7a9b9_6f1b_4bbc_afa5_6cb192b62ce8)
   with mw1a1570ff_e786_473f_860b_2e7694acfcc2 (v12) = 1.14 nanomole/second, mwf88d190e_a505_4f7e_ac8d_e43997c74b9c (k12) = 0.62 nanomole
13. 13: TRADD_TRAF2_RIP [cytoplasm] => ASK [cytoplasm]
   modifier: TRADD_TRAF2_RIP [cytoplasm]
   rate = mw9d622ba3_b43b_4101_bef8_c964c2f158a0 * mw6ee00a71_ab68_454b_b1cd_60c1ebd19cfa / (mw2b1ea101_d4a1_42e9_a70f_cb8026911ed5 + mw6ee00a71_ab68_454b_b1cd_60c1ebd19cfa)
   with mw2b1ea101_d4a1_42e9_a70f_cb8026911ed5 (k13) = 0.08 nanomole, mw9d622ba3_b43b_4101_bef8_c964c2f158a0 (v13) = 0.99 nanomole/second
14. 14: ASK [cytoplasm] => MKK3/6 [cytoplasm]
   modifier: ASK [cytoplasm]
   rate = mw107b07de_5145_436d_9fd7_e4e2103106d7 * mw805b55df_cc91_4227_bb52_930e961b682c / (mwd51a525a_5fea_42c6_a8fd_40429ee627cf + mw805b55df_cc91_4227_bb52_930e961b682c)
   with mw107b07de_5145_436d_9fd7_e4e2103106d7 (v14) = 1.2 nanomole/second, mwd51a525a_5fea_42c6_a8fd_40429ee627cf (k14) = 0.02 nanomole
15. 15: p38 [cytoplasm] => p38 [nucleus]
   modifier: p38 [cytoplasm]
   rate = mw286a7792_09c4_443e_98f4_a68f66a1f380 * mwb71eb539_dca6_47ab_8df5_430d84af0bfb
   with mw286a7792_09c4_443e_98f4_a68f66a1f380 (k15) = 1 1/second
16. 16: p38 [nucleus] => cfos [nucleus]
   modifier: p38 [nucleus]
   rate = mw2a0659f9_eab8_4ada_8f82_23068b9986eb * mw97345a67_a8e8_42aa_8e62_69e9d2b6cf45 / (mw13b39522_0751_4041_a78e_871cd5d81592 + mw97345a67_a8e8_42aa_8e62_69e9d2b6cf45)
   with mw2a0659f9_eab8_4ada_8f82_23068b9986eb (v16) = 1.5 nanomole/second, mw13b39522_0751_4041_a78e_871cd5d81592 (k16) = 0.2 nanomole
17. 17: LPG [cytoplasm] => CD14-TLR [cytoplasm]
   modifier: LPG [cytoplasm]
   rate = mw6e048357_d06d_4522_bb79_a91c4f53bda7 * mwa5d6f7e4_dc4d_4931_91ce_1e78e7b2f195
   with mw6e048357_d06d_4522_bb79_a91c4f53bda7 (k17) = 0.6 1/second
18. 18: CD14-TLR [cytoplasm] => MyD88 [cytoplasm]
   modifier: CD14-TLR [cytoplasm]
   rate = mw4c0ee457_fb1c_48fa_a0b7_ff10d632d1e0 * mw4079e13c_446e_4aa2_9ec4_233583833d02
   with mw4c0ee457_fb1c_48fa_a0b7_ff10d632d1e0 (k18) = 2 1/second
19. 19: MyD88 [cytoplasm] => IRAK1/4 [cytoplasm]
   modifier: MyD88 [cytoplasm]
   rate = mw5aa11378_86b4_45f6_aea1_27208e47e559 * mwe5fade7d_1715_4bb1_843f_923da8ecddf1
   with mw5aa11378_86b4_45f6_aea1_27208e47e559 (k19) = 0.72 1/second
20. 20: IRAK1/4 [cytoplasm] => TRAF6 [cytoplasm]
   modifier: IRAK1/4 [cytoplasm]
   rate = mw36ee8f87_d06f_4d16_ac13_f4075b56c6f4 * mw262497ec_3d54_4367_bfe3_76a9c57497cb
   with mw36ee8f87_d06f_4d16_ac13_f4075b56c6f4 (k20) = 0.55 1/second
21. 21: TRAF6 [cytoplasm] => TAB2_TAK1_TAB1 [cytoplasm]
   modifier: TRAF6 [cytoplasm]
   rate = mwf0b9efb6_f0e9_4704_b5b1_dec2a68c3321 * mw8bffd47e_34de_4738_81bf_7a39a40b3ae8
   with mwf0b9efb6_f0e9_4704_b5b1_dec2a68c3321 (k21) = 0.48 1/second
22. 22: TAB2_TAK1_TAB1 [cytoplasm] => NIK [cytoplasm]
   modifier: TAB2_TAK1_TAB1 [cytoplasm]
   rate = mwf5a1613b_fb22_43b0_b95a_2c18ecbcedd8 * mw308b75ec_28b7_4d97_92e2_51a8ce04116a / (mw85a8c1da_f29f_4dcf_a515_bf9f9921240b + mw308b75ec_28b7_4d97_92e2_51a8ce04116a)
   with mwf5a1613b_fb22_43b0_b95a_2c18ecbcedd8 (v22) = 0.5 nanomole/second, mw85a8c1da_f29f_4dcf_a515_bf9f9921240b (k22) = 0.2 nanomole
23. 23: TAB2_TAK1_TAB1 [cytoplasm] => MKK1/2 [cytoplasm]
   modifier: TAB2_TAK1_TAB1 [cytoplasm]
   rate = mw1c3fcb1f_0b90_46dd_b13a_2950fb9e18ae * mw308b75ec_28b7_4d97_92e2_51a8ce04116a / (mw8a65d230_2abb_478d_ab8a_6719d972483d + mw308b75ec_28b7_4d97_92e2_51a8ce04116a)
   with mw1c3fcb1f_0b90_46dd_b13a_2950fb9e18ae (v23) = 0.2 nanomole/second, mw8a65d230_2abb_478d_ab8a_6719d972483d (k23) = 0.01 nanomole
24. 24: MKK1/2 [cytoplasm] => ERK1/2 [cytoplasm]
   modifier: MKK1/2 [cytoplasm]
   rate = mw5990b7f9_7d15_4306_9047_6237ecf066ca * mw75377e12_e23d_44b3_9823_5fac9b23edc8 / (mwc29ba5b1_b0e7_4fa1_9e46_a4c0bdbdacc4 + mw75377e12_e23d_44b3_9823_5fac9b23edc8)
   with mw5990b7f9_7d15_4306_9047_6237ecf066ca (v24) = 0.9 nanomole/second, mwc29ba5b1_b0e7_4fa1_9e46_a4c0bdbdacc4 (k24) = 0.2 nanomole
25. 25: ERK1/2 [cytoplasm] => ERK1/2 [nucleus]
   modifier: ERK1/2 [cytoplasm]
   rate = mwd2f6a3b7_5a74_4d77_b40c_1a6713b98554 * mw67d0cf04_d6a7_4725_a869_098a96a3350d
   with mwd2f6a3b7_5a74_4d77_b40c_1a6713b98554 (k25) = 0.42 1/second
26. 26: TAB2_TAK1_TAB1 [cytoplasm] => MKK4/7 [cytoplasm]
   modifier: TAB2_TAK1_TAB1 [cytoplasm]
   rate = mw75017b10_387d_43e4_9fb1_fed7ce6bd490 * mw308b75ec_28b7_4d97_92e2_51a8ce04116a / (mw251bb80a_5527_4b9c_9834_99556d4e824a + mw308b75ec_28b7_4d97_92e2_51a8ce04116a)
   with mw75017b10_387d_43e4_9fb1_fed7ce6bd490 (v26) = 0.3 nanomole/second, mw251bb80a_5527_4b9c_9834_99556d4e824a (k26) = 0.01 nanomole
27. 27: TAB2_TAK1_TAB1 [cytoplasm] => MKK3/6 [cytoplasm]
   modifier: TAB2_TAK1_TAB1 [cytoplasm]
   rate = mw6ac279a2_23fe_4e48_a910_2a94ef61244c * mw308b75ec_28b7_4d97_92e2_51a8ce04116a / (mw0e1c63a9_8b8a_4ec7_9608_0059208d992f + mw308b75ec_28b7_4d97_92e2_51a8ce04116a)
   with mw6ac279a2_23fe_4e48_a910_2a94ef61244c (v27) = 0.1 nanomole/second, mw0e1c63a9_8b8a_4ec7_9608_0059208d992f (k27) = 0.01 nanomole
28. 28: MKK3/6 [cytoplasm] => p38 [cytoplasm]
   modifier: MKK3/6 [cytoplasm]
   rate = mwcad6928f_259d_4125_987e_977e0c40ef7d * mw46ee629a_dd6b_4163_9da1_2614bb1d74bc / (mw1670fb0f_e301_4b7a_93d4_35fe7f504e92 + mw46ee629a_dd6b_4163_9da1_2614bb1d74bc)
   with mwcad6928f_259d_4125_987e_977e0c40ef7d (v28) = 1.5 nanomole/second, mw1670fb0f_e301_4b7a_93d4_35fe7f504e92 (k28) = 0.03 nanomole
29. 29: EGF [cytoplasm] => EGFR [cytoplasm]
   modifier: EGF [cytoplasm]
   rate = mw1a4dcdaf_ff4b_41a9_ac1d_79fd2d942260 * mw0be0d193_fd6b_4824_8928_dbade8b5c99c
   with mw1a4dcdaf_ff4b_41a9_ac1d_79fd2d942260 (k29) = 0.6 1/second
30. 30: EGFR [cytoplasm] => PLC gamma [cytoplasm]
   modifier: EGFR [cytoplasm]
   rate = mwb3751ef8_2226_4ec3_9ac9_f92f5771a1a4 * mw280197c8_98de_43f0_bf01_0f332a1ab689 / (mw244e346b_4442_45db_864e_0442ceca94d1 + mw280197c8_98de_43f0_bf01_0f332a1ab689)
   with mwb3751ef8_2226_4ec3_9ac9_f92f5771a1a4 (v30) = 0.0002 nanomole/second, mw244e346b_4442_45db_864e_0442ceca94d1 (k30) = 0.5 nanomole
31. 31: PLC gamma [cytoplasm] => PIP2 [cytoplasm]
   modifier: PLC gamma [cytoplasm]
   rate = mw18e075a4_dde4_42be_9315_e0e90d461b99 * mw9a5baf6d_0285_4ad3_9499_059c553d9cf6 / (mw6d4dc2a5_6fe8_4d80_93f4_b9f438b6eb0e + mw9a5baf6d_0285_4ad3_9499_059c553d9cf6)
   with mw18e075a4_dde4_42be_9315_e0e90d461b99 (v31) = 0.6 nanomole/second, mw6d4dc2a5_6fe8_4d80_93f4_b9f438b6eb0e (k31) = 1 nanomole
32. 32: PIP2 [cytoplasm] => DAG [cytoplasm]
   modifier: PIP2 [cytoplasm]
   rate = mweaee0b65_7c40_4c9e_bd70_c5454eeb41fa * mw05469f51_73f7_4ba1_9f1a_bce5fea143c2 / (mw84020ddc_e419_4aa4_ab12_e84989ad461d + mw05469f51_73f7_4ba1_9f1a_bce5fea143c2)
   with mweaee0b65_7c40_4c9e_bd70_c5454eeb41fa (v32) = 0.9 nanomole/second, mw84020ddc_e419_4aa4_ab12_e84989ad461d (k32) = 0.3 nanomole
33. 33: DAG [cytoplasm] => PKC [cytoplasm]
   modifier: DAG [cytoplasm]
   rate = mw9d566811_669e_4b95_8452_c4853f54a2de * mwf20834c8_a115_460b_859c_4e3ca1ffd953
   with mw9d566811_669e_4b95_8452_c4853f54a2de (k33) = 0.35 1/second
34. 34: PKC [cytoplasm] => IkK_NFkB [cytoplasm]
   modifier: PKC [cytoplasm]
   rate = mw99befd62_975f_49e1_bfaf_22a482ce44ea * mwb4633da9_f9d6_4ad8_a7e5_da075c830e17 / (mwb38e4258_82d9_4b48_8059_eccf9fd6f8e3 + mwb4633da9_f9d6_4ad8_a7e5_da075c830e17)
   with mw99befd62_975f_49e1_bfaf_22a482ce44ea (v34) = 1.2 nanomole/second, mwb38e4258_82d9_4b48_8059_eccf9fd6f8e3 (k34) = 0.2 nanomole
35. 35: EGFR [cytoplasm] => PI3K [cytoplasm]
   modifier: EGFR [cytoplasm]
   rate = mw78df1f4c_2a96_4d8f_a009_c19ba0ec406a * mw280197c8_98de_43f0_bf01_0f332a1ab689 / (mw6a74caa7_9d44_449b_854b_c1678b36ac1d + mw280197c8_98de_43f0_bf01_0f332a1ab689)
   with mw78df1f4c_2a96_4d8f_a009_c19ba0ec406a (v35) = 0.2 nanomole/second, mw6a74caa7_9d44_449b_854b_c1678b36ac1d (k35) = 0.8 nanomole
36. 36: PI3K [cytoplasm] => Akt [cytoplasm]
   modifier: PI3K [cytoplasm]
   rate = mw3690266b_c916_4ba1_a98a_b589dc75c1cd * mw9bb804c9_3e4e_4684_9f6b_4e6f6706a58e / (mwb69d510c_dcde_4bfb_9e4a_89954f6a7bf5 + mw9bb804c9_3e4e_4684_9f6b_4e6f6706a58e)
   with mw3690266b_c916_4ba1_a98a_b589dc75c1cd (v36) = 0.8 nanomole/second, mwb69d510c_dcde_4bfb_9e4a_89954f6a7bf5 (k36) = 1.5 nanomole
37. 37: Akt [cytoplasm] => Akt [nucleus]
   modifier: Akt [cytoplasm]
   rate = mwb336e12c_0e62_4fff_94c0_2771b1a19065 * mw64453fc5_a275_4bba_84f0_2af249b31514
   with mwb336e12c_0e62_4fff_94c0_2771b1a19065 (k37) = 0.2 1/second
38. 38: EGFR [cytoplasm] => Shc/Grb2/Sos1 [cytoplasm]
   modifier: EGFR [cytoplasm]
   rate = mw661c7759_2bd3_4c93_bb0a_823bb37b9820 * mw280197c8_98de_43f0_bf01_0f332a1ab689
   with mw661c7759_2bd3_4c93_bb0a_823bb37b9820 (k38) = 0.299 1/second
39. 39: Shc/Grb2/Sos1 [cytoplasm] => Ras [cytoplasm]
   modifier: Shc/Grb2/Sos1 [cytoplasm]
   rate = mw883852ed_c433_4dec_baa0_386309fc085c * mw323a57b4_8e59_4116_9ad1_fe547b89c858 / (mw6069097b_159a_4bcf_a591_e496d06cf0a9 + mw323a57b4_8e59_4116_9ad1_fe547b89c858)
   with mw883852ed_c433_4dec_baa0_386309fc085c (v39) = 0.24 nanomole/second, mw6069097b_159a_4bcf_a591_e496d06cf0a9 (k39) = 1.2 nanomole
40. 40: Ras [cytoplasm] => Raf [cytoplasm]
   modifier: Ras [cytoplasm]
   rate = mw78a1e67e_883c_497f_86a6_f85da783010e * mw173d8585_5817_4b4c_932a_cf7d673680ac / (mw5d6cf9c6_4dc0_4fe6_9afc_da397fe896b2 + mw173d8585_5817_4b4c_932a_cf7d673680ac)
   with mw78a1e67e_883c_497f_86a6_f85da783010e (v40) = 0.2 nanomole/second, mw5d6cf9c6_4dc0_4fe6_9afc_da397fe896b2 (k40) = 1.5 nanomole
41. 41: Raf [cytoplasm] => MKK1/2 [cytoplasm]
   modifier: Raf [cytoplasm]
   rate = mw26de6022_cc14_484b_a172_db4173a1ccaa * mw32c21c39_237b_4d4c_bb5d_117cb30ce68a / (mw7e75e47c_6d88_49fb_a9c4_9154f12cc4d5 + mw32c21c39_237b_4d4c_bb5d_117cb30ce68a)
   with mw26de6022_cc14_484b_a172_db4173a1ccaa (v41) = 0.7 nanomole/second, mw7e75e47c_6d88_49fb_a9c4_9154f12cc4d5 (k41) = 1.5 nanomole
42. 42: Ras [cytoplasm] => MKK4/7 [cytoplasm]
   modifier: Ras [cytoplasm]
   rate = mw2f1f65d1_5633_4625_b2b7_0eb267eac293 * mw173d8585_5817_4b4c_932a_cf7d673680ac / (mw0b0869f4_26bb_4d13_9124_b2c1b28e3ae1 + mw173d8585_5817_4b4c_932a_cf7d673680ac)
   with mw2f1f65d1_5633_4625_b2b7_0eb267eac293 (v42) = 0.4 nanomole/second, mw0b0869f4_26bb_4d13_9124_b2c1b28e3ae1 (k42) = 1.5 nanomole
43. 43: EGFR [cytoplasm] => JAK [cytoplasm]
   modifier: EGFR [cytoplasm]
   rate = mw234b354b_eb7b_4af6_a678_9339f6b5eb8d * mw280197c8_98de_43f0_bf01_0f332a1ab689 / (mw18baeb4d_ad18_4c22_95c4_2ada0f618c65 + mw280197c8_98de_43f0_bf01_0f332a1ab689)
   with mw234b354b_eb7b_4af6_a678_9339f6b5eb8d (v43) = 0.01 nanomole/second, mw18baeb4d_ad18_4c22_95c4_2ada0f618c65 (k43) = 1.8 nanomole
44. 44: JAK [cytoplasm] => STAT1/3 [cytoplasm]
   modifier: JAK [cytoplasm]
   rate = mw66285193_607e_42b6_b726_c2409a2ce563 * mw3832f277_aef2_4f1d_87af_abc2a3c1a7d5 / (mwa4c28075_8524_4874_aee5_c38231bfbaae + mw3832f277_aef2_4f1d_87af_abc2a3c1a7d5)
   with mw66285193_607e_42b6_b726_c2409a2ce563 (v44) = 1 nanomole/second, mwa4c28075_8524_4874_aee5_c38231bfbaae (k44) = 1.5 nanomole
45. 45: STAT1/3 [cytoplasm] => STAT1/3 [nucleus]
   modifier: STAT1/3 [cytoplasm]
   rate = mw9a480703_d4bb_4de8_8975_13a18205ce53 * mw13651143_feb5_49a5_adab_9105c2647446
   with mw9a480703_d4bb_4de8_8975_13a18205ce53 (k45) = 0.19 1/second
46. 46: NFkB [nucleus] => TNF [nucleus]
   modifier: NFkB [nucleus]
   rate = mwbad3f510_fbca_4aa7_a4c2_5c1b47297802 * mw8a358487_b18b_42df_a646_cd75eb5bfcc2^mw4d5fd70d_8603_4056_adfa_5af26d657455 / (mw2fa0d3fe_4e99_49d2_a339_089198589a1e + mw8a358487_b18b_42df_a646_cd75eb5bfcc2^mw4d5fd70d_8603_4056_adfa_5af26d657455)
   with mwbad3f510_fbca_4aa7_a4c2_5c1b47297802 (v46) = 2.35 nanomole/second, mw4d5fd70d_8603_4056_adfa_5af26d657455 (n46) = 1, mw2fa0d3fe_4e99_49d2_a339_089198589a1e (kp47) = 0.43 nanomole
47. 47: TNF [nucleus] => TNF [cytoplasm]
   modifier: TNF [nucleus]
   rate = mw2b132eeb_ce2a_4a53_8c22_c102ebd2edb9 * mwc844b7c0_98f5_4d0d_8f0c_00dfe8b54e6d
   with mw2b132eeb_ce2a_4a53_8c22_c102ebd2edb9 (k47) = 1.1 1/second
48. 48: PKC [cytoplasm] => Ras [cytoplasm]
   modifier: PKC [cytoplasm]
   rate = mwdeab2870_570e_4b2c_b73d_84c1ad8c2262 * mwb4633da9_f9d6_4ad8_a7e5_da075c830e17 / (mw4945db3d_e20c_4870_b96b_6fb98c4b12f6 + mwb4633da9_f9d6_4ad8_a7e5_da075c830e17)
   with mwdeab2870_570e_4b2c_b73d_84c1ad8c2262 (v48) = 1 nanomole/second, mw4945db3d_e20c_4870_b96b_6fb98c4b12f6 (k48) = 1 nanomole
49. 49: PKC [cytoplasm] => Raf [cytoplasm]
   modifier: PKC [cytoplasm]
   rate = mw0f1ee85e_95a3_42c7_94ae_71f36061aaf0 * mwb4633da9_f9d6_4ad8_a7e5_da075c830e17 / (mw933afd80_4eff_4c6c_967b_d15b2244e55d + mwb4633da9_f9d6_4ad8_a7e5_da075c830e17)
   with mw0f1ee85e_95a3_42c7_94ae_71f36061aaf0 (v49) = 1 nanomole/second, mw933afd80_4eff_4c6c_967b_d15b2244e55d (k49) = 1 nanomole

This is Mol2013 - Immune Signal Transduction in Leishmaniasis (BioModels BIOMD0000000477).

Organism: Homo sapiens
Publication: PMID 23994140
Annotated as: GO:0002764, Reactome REACT_9417.7

Created by The MathWorks, Inc. SimBiology tool, Version 3.3
Publication: Immune signal transduction in leishmaniasis from natural to artificial systems: role of feedback loop insertion. | Mol M, Patole MS, Singh S | Biochimica et biophysica acta , 1/ 2014 , Volume 1840 , pages: 71-79 , PubMed ID: 23994140 | National Centre for Cell Science, NCCS Complex, Ganeshkhind, Pune University Campus, Pune 411007, India. | Modulated immune signal (CD14-TLR and TNF) in leishmaniasis can be linked to EGFR pathway involved in wound healing, through crosstalk points. This signaling network can be further linked to a synthetic gene circuit acting as a positive feedback loop to elicit a synchronized intercellular communication among the immune cells which may contribute to a better understanding of signaling dynamics in leishmaniasis.Network reconstruction with positive feedback loop, simulation (ODE 15s solver) and sensitivity analysis of CD14-TLR, TNF and EGFR was done in SimBiology (MATLAB 7.11.1). Cytoscape and adjacency matrix were used to calculate network topology. PCA was extracted by using sensitivity coefficient in MATLAB. Model reduction was done using time, flux and sensitivity score.Network has five crosstalk points: NIK, IκB-NFκB and MKK (4/7, 3/6, 1/2) which show high flux and sensitivity. PI3K in EGFR pathway shows high flux and sensitivity. PCA score was high for cytoplasmic ERK1/2, PI3K, Atk, STAT1/3 and nuclear JNK. Of the 125 parameters, 20% are crucial as deduced by model reduction.EGFR can be linked to CD14-TLR and TNF through the MAPK crosstalk points. These pathways may be controlled through Ras and Raf that lie upstream of signaling components ERK ½ (c) and JNK (n) that have a high PCA score via a synthetic gene circuit for activating cell-cell communication to elicit an inflammatory response. Also a disease resolving effect may be achieved through PI3K in the EGFR pathway.The reconstructed signaling network can be linked to a gene circuit with a positive feedback loop, for cell-cell communication resulting in synchronized response in the immune cell population, for disease resolving effect in leishmaniasis.